# Lectin, galactoside-binding, soluble, 8 (gene LGALS8, UniProt Q2YDD7, BMDBP02032)

Organism: Bos taurus
Type: enzyme
General function: Involved in sugar binding

## Associated metabolites
Sucrose